Overview of regulatory networks in which miRNA/target pairs function during the rice response to fungal elicitors
MicroRNA-mediated regulation of gene expression in the response of rice plants to fungal elicitors. Patricia Baldrich, et al. RNA Biol. 2015 Aug;12(8):847-863. PMC4615225, Figure 6

Overview of regulatory networks in which miRNA/target pairs function during the rice response to fungal elicitors. Small RNA and degradome sequencing data were used to establish regulations in the indicated pathways. All target genes were supported by degradome sequencing. miRNAs targeting these genes are boxed. Except for EDF1, all the indicated target genes are classified in categories 0, 1 or 2 in the degradome analysis. (A) Small RNA biogenesis and functioning. AGO, ARGONAUTE; DCL, DICER-like; RDR, RNA-dependent RNA polymerase; SGS3, Suppressor of gene silencing. (B) Ethylene signaling pathway and crosstalk with salcylic-acid and jasmonic-acid signaling pathways, and polyamine biosynthesis. EDF1, ethylene response DNA binding factor 1; EREBP, ethylene-responsive element binding protein; ERF, ethylene responsive factor; ETR, ethylene receptor; JMT, jasmonic acid carboxyl methyltransferase; Me-JA, methyl-jasmonic acid; Me-SA, methyl-salicylic acid; SAM, S-adenosylmethionine; SAMT, salicylic acid carboxyl methyltransferase. (C) Auxin signaling pathway. ACC, 1-aminocyclopropane-1-carboxylate; ACO, ACC oxidase; ARF, auxin response factor; TIR1, TRANSPORT INHIBITOR RESPONSE 1.

Possible Homo sapiens genes, matched automatically to the figure's text: AGO4, AGO1, ERF
